Reaction: 1-octadec-9-enoyl-sn-glycerol 3-phosphate (MNXM145555) + (9Z)-octadecenoyl-coa (MNXM728573) = 1,2-di-(9Z)-octadecenoyl-sn-glycerol 3-phosphate (MNXM145676) + CoA (MNXM727276)
Not balanced or not checked.
Compounds:
- 1-octadec-9-enoyl-sn-glycerol 3-phosphate (MNXM145555; biggM:1odec9eg3p)
- (9Z)-octadecenoyl-coa (MNXM728573; biggM:ocdce9coa)
- 1,2-di-(9Z)-octadecenoyl-sn-glycerol 3-phosphate (MNXM145676; biggM:pa1819Z1819Z)
- CoA (MNXM727276; chebi:57287), C21H32N7O16P3S, charge -4, SMILES CC(C)(COP(=O)([O-])OP(=O)([O-])OC[C@H]1O[C@@H](N2C=NC3=C2N=CN=C3N)[C@H](O)[C@@H]1OP(=O)([O-])[O-])[C@@H](O)C(=O)NCCC(=O)NCCS

The same reaction in each source database:
- BiGG: Coenzyme A + 1,2-di-(9Z)-octadecenoyl-sn-glycerol 3-phosphate = 1-octadec-9-enoyl-sn-glycerol 3-phosphate + (9Z)-octadecenoyl-coa

Names: 1-octadec-9-enoyl-sn-glycerol 3-phosphateO-acyltransferase ((9Z)-C18:1) (CoA substrate)

Source identifiers: BiGG AGPATCOA1819Z1819Z
MetaNetX MNXR95611
